HIVEP2 (HIVEP zinc finger 2)
Homo sapiens, TRRUST v2

Content: regulatory links found by sentence-based text mining and checked by hand

Targets, direction not stated (6):
- HLA-A (major histocompatibility complex, class I, A): PMID 1409593
- HLA-B (major histocompatibility complex, class I, B): PMID 1409593
- HLA-C (major histocompatibility complex, class I, C): PMID 1409593
- HLA-E (major histocompatibility complex, class I, E): PMID 1409593
- HLA-F (major histocompatibility complex, class I, F): PMID 1409593
- HLA-G (major histocompatibility complex, class I, G): PMID 1409593
